Pou2af1 (MGI:MGI:105086)
Organism: Mus musculus
Type: Gene Ontology causal activity model

Annotated activities:
- Pou2af1 has DNA binding [direct assay: PMID 11937630]